Kinetic measurements of one enzymatic reaction
Candida intermedia: aldehyde reductase (EC 1.1.1.21). Source: Multiple forms of xylose reductase in Candida intermedia: comparison of their functional properties using quantitative structure-activity relationships, steady-state kinetic analysis, and pH studies (PMID 14690376).
  - forward direction; rate law Michaelis-Menten; pH 7, 25 °C; kcat/Km(D-Ribose) 7.2e+04 M^-1 s^-1, kcat 4.9 s^-1, Km(D-Ribose) 6.8e-05 M, concentration(NADH) 0.00022 M

Reaction: NADH + H+ + D-Ribose <-> NAD+ + Ribitol (SABIO-RK)